MNXR176060: tritrans,polycis-undecaprenyl-diphosphate synthase [geranylgeranyl-diphosphate specific]

Reaction: (2Z,6E,10E)-geranylgeranyl diphosphate (MNXM1102546) + 7 isopentenyl diphosphate (MNXM83) = 7 diphosphate (MNXM11) + tri-trans,hepta-cis-undecaprenyl diphosphate (MNXM1364355)
Mass and charge balanced.
Compounds:
- (2Z,6E,10E)-geranylgeranyl diphosphate (MNXM1102546; chebi:62639), C20H33O7P2, charge -3, SMILES CC(C)=CCC/C(C)=C/CC/C(C)=C/CC/C(C)=C\COP(=O)([O-])OP(=O)([O-])[O-]
- isopentenyl diphosphate (MNXM83; chebi:128769), C5H9O7P2, charge -3, SMILES C=C(C)CCOP(=O)([O-])OP(=O)([O-])[O-]
- diphosphate (MNXM11; chebi:33019), HO7P2, charge -3, SMILES [H]OP(=O)([O-])OP(=O)([O-])[O-]
- tri-trans,hepta-cis-undecaprenyl diphosphate (MNXM1364355; chebi:60388), C55H89O7P2, charge -3, SMILES CC(C)=CCC/C(C)=C/CC/C(C)=C/CC/C(C)=C/CC/C(C)=C\CC/C(C)=C\CC/C(C)=C\CC/C(C)=C\CC/C(C)=C\CC/C(C)=C\CC/C(C)=C\COP(=O)([O-])OP(=O)([O-])[O-]
EC numbers: 2.5.1.89 (tritrans,polycis-undecaprenyl-diphosphate synthase [geranylgeranyl-diphosphate specific])

The same reaction in each source database:
- ModelSEED rxn21868 (tritrans,polycis-undecaprenyl-diphosphate synthase [geranylgeranyl-diphosphate specific]; RXN-11488.c; geranylgeranyl-diphosphate tri-trans,poly-cis-undecaprenyl-diphosphate synthase; geranylgeranyl-diphosphate:isopentenyl-diphosphate cistransferase (adding 7 isopentenyl units)): 7 Isopentenyldiphosphate + trans,trans,cis-Geranylgeranyl diphosphate = 7 PPi + 7 H+ + tritrans,heptacis-Undecaprenyl diphosphate
